decaprenylphosphoryl-beta-D-5-phosphoribose (cpd15947) in ModelSEED biochemistry

formula C55H89O11P2, charge -3, mass 988.0; SMILES CC(C)=CCC/C(C)=C/CC/C(C)=C\CC/C(C)=C\CC/C(C)=C\CC/C(C)=C\CC/C(C)=C\CC/C(C)=C\CC/C(C)=C\CC/C(C)=C\COP(=O)([O-])O[C@@H]1O[C@H](COP(=O)([O-])[O-])[C@@H](O)[C@H]1O; InChIKey NUWRQHMMPHBACN-VSQGLHABSA-K

Synonyms: 1-O-({[(2Z,6Z,10Z,14Z,18Z,22Z,26Z,30Z,34E)-3,7,11,15,19,23,27,31,35,39-decamethyltetraconta-2,6,10,14,18,22,26,30,34,38-decaen-1-yl]oxy}phosphinato)-5-O-phosphonato-beta-D-ribofuranose; DPPR; decaprenyl-phosphoryl-beta-D-5-phosphoribose; trans,octa-cis-decaprenylphospho-beta-D-ribofuranose 5-phosphate; trans,octacis-Decaprenylphospho-beta-D-ribofuranose 5-phosphate; trans,octacis-decaprenylphospho-beta-D-ribofuranose 5-phosphate; trans,polycis-decaprenylphospho-beta-D-ribofuranose 5-phosphate(3-)

KEGG C20352; MetaCyc CPD-12039; ChEBI 66937; BiGG decdpr_tb

Formed in:
- PRPP + (E,E,E,E,E,E,E,Z,Z) decaprenyl phosphate <=> PPi + decaprenylphosphoryl-beta-D-5-phosphoribose (rxn10784)
- H+ + PRPP + Decaprenol phosphate <=> PPi + decaprenylphosphoryl-beta-D-5-phosphoribose (rxn21378, EC 2.4.2.-, 2.4.2.45)
Consumed in:
- H2O + decaprenylphosphoryl-beta-D-5-phosphoribose <=> Phosphate + decaprenylphosphoryl-beta-D-5-ribose (rxn10786)
- H2O + decaprenylphosphoryl-beta-D-5-phosphoribose => Phosphate + DPR (rxn21380)